Pathway figure: Metabolic engineering for high yield synthesis of astaxanthin in Xanthophyllomyces dendrorhous
Paper: Metabolic engineering for high yield synthesis of astaxanthin in Xanthophyllomyces dendrorhous. Alejandro Torres-Haro, et al. Microb Cell Fact. 2021;20:175. PMC8420053, F1
Automatic matches of the figure's words to Homo sapiens gene names (unchecked): INPP5E, PDC, PNKD, HMGB1, HMGB1P5, MSX2, CYP2B6, HAPLN1, SLC6A8, CALCR, CALR

Caption: A Chemical structure of the astaxanthin (3R, 3R) isomer produced by X. dendrorhous. B General scheme of astaxanthin biosynthesis pathway in X. dendrorhous. Genes, enzymes, and substrates that participate in the metabolic pathway are shown in red, blue, and black, respectively
